Role of sFRP2 in cardiovascular disease
Multiple Roles of sFRP2 in Cardiac Development and Cardiovascular Disease. Yu Wu, et al. Int J Biol Sci. 2020;16(5):730-738. PMC7019133, Figure 3

Role of sFRP2 in cardiovascular disease. (A) sFRP2 at low concentration activates the canonical Wnt/β-catenin pathway and enhances procollagen C protease activity in mammalian bone morphogenetic protein 1 (BMP1), eventually lead to cardiac fibrosis. (B) sFRP2 at high concentration inhibits the canonical Wnt/β-catenin pathway and attenuates procollagen C protease activity in mammalian BMP1, eventually leading to inhibition of cardiac fibrosis. (C) sFRP2 induces endothelial angiogenesis via the non-canonical Wnt/Ca2+/NFAT/Fzd5 pathway. (D) sFRP2 protects the heart from hypertrophy by inhibiting the canonical Wnt/β-catenin pathway. sFRP, secreted frizzle-related protein.

Candidate Homo sapiens genes, from OCR of the figure and alias matching: SFRP2, FZD5, CAT
